Reaction: CMP (MNXM1103302) + a ganglioside GM3 (MNXM1371880) = CMP-N-acetyl-beta-neuraminate (MNXM1103953) + a lactosylceramide (MNXM1108013)
Not balanced or not checked.
Compounds:
- CMP (MNXM1103302; chebi:60377), C9H12N3O8P, charge -2, SMILES NC1=NC(=O)N([C@@H]2O[C@H](COP(=O)([O-])[O-])[C@@H](O)[C@H]2O)C=C1
- a ganglioside GM3 (MNXM1371880; metacycM:CPD-7181), C42H72N2O21*, charge -1, SMILES [*]C(=O)N[C@@H](CO[C@@H]1O[C@H](CO)[C@@H](O[C@@H]2O[C@H](CO)[C@H](O)[C@H](O[C@]3(C(=O)[O-])C[C@H](O)[C@@H](NC(C)=O)[C@H]([C@H](O)[C@H](O)CO)O3)[C@H]2O)[C@H](O)[C@H]1O)[C@H](O)/C=C/CCCCCCCCCCCCC
- CMP-N-acetyl-beta-neuraminate (MNXM1103953; chebi:57812), C20H29N4O16P, charge -2, SMILES CC(=O)N[C@H]1[C@H]([C@H](O)[C@H](O)CO)O[C@](OP(=O)([O-])OC[C@H]2O[C@@H](N3C=CC(N)=NC3=O)[C@H](O)[C@@H]2O)(C(=O)[O-])C[C@@H]1O
- a lactosylceramide (MNXM1108013; metacycM:Lactosyl-Ceramides), C31H56NO13*, charge 0, SMILES [*]C(=O)N[C@@H](CO[C@@H]1O[C@H](CO)[C@@H](O[C@@H]2O[C@H](CO)[C@H](O)[C@H](O)[C@H]2O)[C@H](O)[C@H]1O)[C@H](O)/C=C/CCCCCCCCCCCCC

The same reaction in each source database:
- MetaCyc: CMP-N-acetyl-beta-neuraminate + a lactosylceramide => a ganglioside GM3 + CMP + H+

Names: lactosylceramide alpha-2,3-sialyltransferase
EC numbers: 2.4.3.9 (lactosylceramide alpha-2,3-sialyltransferase)
Source identifiers: MetaCyc 2.4.99.9-RXN
MetaNetX MNXR192135
